Organism: Francisella tularensis subsp. holarctica (strain LVS)

Member: Lipoprotein signal peptidase, gene lspA (FTL_0435), UniProt Q2A4Z5, EC 3.4.23.36
  Release of signal peptides from bacterial membrane prolipoproteins. Hydrolyzes -Xaa-Yaa-Zaa-|-(S,diacylglyceryl)Cys-, in which Xaa is hydrophobic (preferably Leu), and Yaa (Ala or Ser) and Zaa (Gly or Ala) have small, neutral side chains.
  Location: Cell inner membrane; Multi-pass membrane protein
  Function: This protein specifically catalyzes the removal of signal peptides from prolipoproteins.
  Evidence for the pathway: by sequence model

Pathway: lipoprotein biosynthesis (signal peptide cleavage) (protein modification) in Francisella tularensis subsp. holarctica (strain LVS).
